Schematic diagram depicts six metabolic pathways enriched in at least three sample types
Systematic review of metabolomic alterations in ulcerative colitis: unveiling key metabolic signatures and pathways. Meiling Liu, et al. Therap Adv Gastroenterol. 2024;17(NA). PMC10981261, F11

A schematic diagram depicts six metabolic pathways enriched in at least three sample types. Metabolites in black font exhibit significant differences between UC and control groups in previous metabolomics studies, while those in gray font have not been reported to exhibit such differences in prior metabolomics articles. The connecting lines between different pathways link the important metabolites between them.UC, ulcerative colitis
